iAB_RBC_283: Fatty acid activation
Organism: Homo sapiens
4 reactions and 1 gene.

- ATP + CoA + Hexadecanoate (n-C16:0) <=> AMP + Palmitoyl-CoA (n-C16:0CoA) + Diphosphate in the cytosol. Fatty acid  CoA ligase  hexadecanoate (EC 6.2.1.3), encoded by ACSL1 [Acsl1_AT1].
- ATP + CoA + Octadecenoate (n-C18:1) <=> AMP + Octadecenoyl-CoA (n-C18:1CoA) + Diphosphate in the cytosol. Fatty acid  CoA ligase  octadecenoate, encoded by ACSL1 [Acsl1_AT1].
- ATP + CoA + Linoleic acid (all cis C18:2) n-6 <=> AMP + Linoleic coenzyme A + Diphosphate in the cytosol. Linoleic acid:CoA ligase (AMP-forming) (EC 6.2.1.3), encoded by ACSL1 [Acsl1_AT1].
- CoA + Linoleyl carnitine => L-Carnitine + Linoleic coenzyme A in the cytosol. Carnitine transferase, encoded by ACSL1 [Acsl1_AT1].